A KEGG ortholog group

[Reactions catalysed]
CMP-N-acetylneuraminate + Thomsen-Friedenreich antigen <=> CMP + Sialyl T antigen (R05913)
CMP-N-acetylneuraminate + GM1 <=> CMP + GD1a (R05942)
CMP-N-acetylneuraminate + GD1b <=> CMP + GT1b (R05949)
CMP-N-acetylneuraminate + Asialo-GM1 <=> CMP + GM1b (R05957)
CMP-N-acetylneuraminate + Galactosylgloboside <=> CMP + Monosialylgalactosylgloboside (R05967)

[Pathways]
Mucin type O-glycan biosynthesis (map00512)
Glycosaminoglycan biosynthesis - keratan sulfate (map00533)
Glycosphingolipid biosynthesis - globo and isoglobo series (map00603)
Glycosphingolipid biosynthesis - ganglio series (map00604)
Metabolic pathways (map01100)

[Functional classification]
KEGG Orthology (KO) > Brite Hierarchies > Protein families: metabolism > Glycosyltransferases
Enzymes > 2. Transferases > 2.4  Glycosyltransferases > 2.4.3  Sialyltransferases > 2.4.3.2  beta-D-galactosyl-(1->3)-N-acetyl-beta-D-galactosaminide alpha-2,3-sialyltransferase
Enzymes > 2. Transferases > 2.4  Glycosyltransferases > 2.4.3  Sialyltransferases > 2.4.3.4  beta-galactoside alpha-2,3-sialyltransferase
Glycosyltransferases > Terminal extension > Sialyltransferase
Glycosyltransferase reactions [br08203.html] > Sialyltransferase reactions

The ortholog described above: beta-galactoside alpha-2,3-sialyltransferase (sialyltransferase 4A)
KEGG ortholog K00780
Symbol: ST3GAL1
EC: 2.4.3.2, 2.4.3.4

[Genes in model organisms]
Homo sapiens (human): ST3GAL1
Mus musculus (house mouse): St3gal1
Rattus norvegicus (rat): St3gal1

[Cross-references]
GO: 0003836
CAZy: GT29

[References]
Gillespie W et al. Cloning and expression of the Gal beta 1, 3GalNAc alpha 2,3-sialyltransferase. J Biol Chem 267:21004-10 (1992) PMID:1383214
